Organism: Homo sapiens
Source: HGNC, functional category of intercellular communication
Parent category: receptor

Members (1):
XCR1

Category: xc motif chemokine